Subunit: GMDS
Organism: Homo sapiens

Complexes listed under this subunit:
GMDS x4 [PDB; PDB:1t2a, PDB:6q94, PDB:6gpj, PDB:6gpl, PDB:5in4, PDB:5in5, PDB:6gpk]